# HexR2 regulon

Organism: Hahella chejuensis KCTC 2396
Source: RegPrecise 3
Regulator type: Transcription factor
Regulation mode: repressor (activator)
Size: 9 genes in 4 operons
Method: comparative genomics reconstruction; positions are relative to the first gene's start codon

Regulated operons:
- gapA-pykA. Site: TATATTTACTAC at -49 (score 5.4). Genes: gapA (HCH_00432): NAD-dependent glyceraldehyde-3-phosphate dehydrogenase (EC 1.2.1.12); pykA (HCH_00431): Pyruvate kinase (EC 2.7.1.40).
- edd-glk-PF00248. Site: GTAGTAAATATA at -185 (score -0.8). Genes: edd (HCH_00433): Phosphogluconate dehydratase (EC 4.2.1.12); glk (HCH_00434): Glucokinase (EC 2.7.1.2); PF00248 (HCH_00435): Putative aldo/keto reductase.
- zwf-pgl-eda. Site: AATAATTACTAC at -17 (score 5). Genes: zwf (HCH_00347): Glucose-6-phosphate 1-dehydrogenase (EC 1.1.1.49); pgl (HCH_00348): 6-phosphogluconolactonase (EC 3.1.1.31), eukaryotic type; eda (HCH_00349): 4-Hydroxy-2-oxoglutarate aldolase (EC 4.1.3.16) / 2-dehydro-3-deoxyphosphogluconate aldolase (EC 4.1.2.14).
- hexR. Site: GTAGTAATTATT at -185 (score -1.5). Genes: hexR (HCH_00346): Central carbohydrate metabolism transcription regulator HexR, RpiR family.

Biological process: Central carbohydrate metabolism
Effector: 2-keto-3-deoxy-6-phosphogluconate
Regulator family: RpiR
Regulator locus tag: HCH_00346
Regulog: HexR2 - Oceanospirillales/Alteromonadales
